Text mining of the figure suggests these Homo sapiens genes: HSD17B1, LHB, SRC

Caption: DEGs between different groups and KEGG pathway. (A) Number of DEGs of female. (B) Heatmap of DEGs of female. (C) KEGG pathway of female. (D) Number of DEGs of male. (E) Heatmap of DEGs of male. (F) KEGG pathway of male
Paper: Endocrine Disruption Induced by Environmental Exposure to the Acaricide Cyflumetofen and Its Main Metabolite. Yifan Zhang, et al. Toxics. 2026 Apr;14(4). PMC13119797, F4
Pathway figure: DEGs between different groups and KEGG pathway
